Pathway figure: Different pathways activated in A
Paper: Comparative physiological, biochemical, metabolomic, and transcriptomic analyses reveal the formation mechanism of heartwood for Acacia melanoxylon. Ruping Zhang, et al. BMC Plant Biol. 2024;24(NA). PMC11034122, F7
Possible Homo sapiens genes, matched automatically to the figure's text: XK, GLC1P, RPE, TSL, MVD

Caption: Schematic diagram of different pathways activated in A. melanoxylon. Note, SuSy: sucrose synthase; UGP: UTP–glucose-1-phosphate uridylyltransferase; APS: ADP-glucose; SS: starch synthase; SBE: starch branching enzyme/1,4-alpha-glucan branching enzyme; DBE: debranching enzyme 1/isoamylase; AMY: alpha-amylase; ADH: alcohol dehydrogenase; UGE: UDP-glucose 4-epimerase; UGD: UDP-glucose dehydrogenase; UXS: UDP-XYL synthase; CSLD: cellulose synthase-like D5; XYL: xylan 1,4-beta-xylosidase/Glycosyl hydrolase; XK: xylulose kinase-2/ xylulokinase; XI: xylose isomerase, RPE: ribulose-phosphate 3-epimerase; RSW: ribose 5-phosphate isomerase A; TSL: transketolase; PGM: Phosphoglucomutase/phosphomannomutase; PGI: phosphoglucose isomerase 1/ glucose-6-phosphate isomerase; AACT: acetyl-CoA C-acetyltransferase; HMGS: hydroxymethylglutaryl-CoA synthase, HMGR: hydroxymethylglutaryl-CoA reductase; MK: mevalonate kinase; PMK: phosphomevalonate kinase; MVD: diphosphomevalonate decarboxylase; GGDS: geranylgeranyl diphosphate synthase, type III; FPS: farnesyl-diphosphate; SME: squalene monooxygenase; GES: geranylgeranyl diphosphate synthase, type III; TTS: trimethyltridecatetraene/dimethylnonatriene synthase; ATS: (-)-alpha-terpineol synthase
